a 4-O-(2'-O-acyl-beta-D-mannopyranosyl)-erythritol (cpd44889) in ModelSEED biochemistry

formula C11H19O10R, charge 0; SMILES *C(=O)O[C@H]1C(O)[C@H](O)[C@@H](CO)O[C@H]1OC[C@H](O)[C@H](O)CO

MetaCyc CPD-25645

Formed in:
- ACYL-COA + 4-O-(beta-D-mannosyl)-erythritol <=> CoA + a 4-O-(2'-O-acyl-beta-D-mannopyranosyl)-erythritol (rxn58894)
Consumed in:
- ACYL-COA + a 4-O-(2'-O-acyl-beta-D-mannopyranosyl)-erythritol <=> CoA + a mannosylerythritol lipid D (rxn60017)